# [histone H3]-lysine27 N-methyltransferase
KEGG ortholog K24406
Symbol: ATXR5_6
EC: 2.1.1.369

Reactions catalysed
* Protein lysine + S-Adenosyl-L-methionine <=> Protein N6-methyl-L-lysine + S-Adenosyl-L-homocysteine (R03875)

Pathways
* Lysine degradation (map00310)
* Metabolic pathways (map01100)

Functional classification
* KEGG Orthology (KO) > Brite Hierarchies > Protein families: genetic information processing > Chromosome and associated proteins
* Enzymes > 2. Transferases > 2.1  Transferring one-carbon groups > 2.1.1  Methyltransferases > 2.1.1.369  [histone H3]-lysine27 N-methyltransferase
* Chromosome and associated proteins > Eukaryotic type > Histone modification proteins > HMTs (histone methyltransferases) > HKMTs (histone lysine methyltransferases)

Genes in model organisms
* Arabidopsis thaliana (thale cress): ATXR5, ATXR6
* Oryza sativa japonica (Japanese rice): 107276232, 4324466

Cross-references
* GO: 0046976

References
* Jacob Y et al. ATXR5 and ATXR6 are H3K27 monomethyltransferases required for chromatin structure and gene silencing. Nat Struct Mol Biol 16:763-8 (2009) doi:10.1038/nsmb.1611
* Raynaud C et al. Two cell-cycle regulated SET-domain proteins interact with proliferating cell nuclear antigen (PCNA) in Arabidopsis. Plant J 47:395-407 (2006) doi:10.1111/j.1365-313X.2006.02799.x
